Glycerol biosynthesis in respond to osmotic stress and redox statue and the interrelationship with yeast-derived aroma compounds in S
Flavor impacts of glycerol in the processing of yeast fermented beverages: a review. Xiangdong Zhao, et al. J Food Sci Technol. 2015 Dec;52(12):7588-7598. PMC4648866, Fig. 1

Glycerol biosynthesis in respond to osmotic stress and redox statue and the interrelationship with yeast-derived aroma compounds in S. cerevisiae NADH: reduced form of nicotinamide adenine dinucleotide; TCA: tricarboxylic acid cycle; Acety-CoA: acetyl-coenzyme A; Acyl-CoA: acyl-coenzyme A; Underline genes: the expressions regulated by osmotic stress; Solid line: metabolic reaction(s); Dash line: schematic osmoregulatory signal transduction cascade (HOG signaling pathway); Many reactions, isogenes, ATP, Pi, CO2 and CoA are omitted in the figure for clarity. The organoleptic impression of the aroma-active metabolites in associate with glycerol sensory contributions and yield optimizations (Briggs et al. ): vicinal diketones: diacetyl (buttery), acetoin (musty), 2,3-butanediol (slightly bitter, relative neutral); Organic acids: acetic, malic, lactic and citric acids (sour), succinic acid (bitter-salty); Aldehydes: acetaldehyde (grassy), 3-methylbutanal (malty, chocolate-like), 2-methylbutanal (malty, cheesy); Higher alcohols: octenol (earthy, mushroom-like), 2-ethylhexanol (mushroom-like, sweet fruity), β-phenylethyl alcohol (rosy, honey-like); Acetate esters: ethyl acetate (solvent-like), isoamyl acetate or 3-methyl butyl acetate (banana-like), β-phenyl ethyl acetate (rosy); Fatty acid ethyl ester: ethyl hexanoate (apple-like)

Automatic matches of the figure's words to Homo sapiens gene names (unchecked): GPD2, GPD1, TPI1
